Organism: Homo sapiens
Source: PhosphoSitePlus regulatory sites

Modified sites with a known effect (2):
- Y389 phosphorylation: TKVELETyKQTRQGL | function: intracellular localization | PMID 11877430
- Y400 phosphorylation: RQGLDEMySDVWKQL | function: intracellular localization | PMID 11877430

Protein: RUFY1 (RUN and FYVE domain containing 1)
Protein type: Ubiquitin conjugating system
UniProt: Q96T51
